Curated chemical-gene interactions, Comparative Toxicogenomics Database (part 15 of 37)
Organism: Homo sapiens

- [Hydralazine co-treated with the compound] results in increased expression of DYNLL1 mRNA (PMID 17183730)
- [NOG protein co-treated with the compound co-treated with dorsomorphin co-treated with 4-(5-benzo(1,3)dioxol-5-yl-4-pyridin-2-yl-1H-imidazol-2-yl)benzamide] results in decreased expression of DYNLT2 mRNA (PMID 27188386)
- [NOG protein co-treated with the compound co-treated with dorsomorphin co-treated with 4-(5-benzo(1,3)dioxol-5-yl-4-pyridin-2-yl-1H-imidazol-2-yl)benzamide] results in increased expression of E2F8 mRNA (PMID 27188386)
- [NOG protein co-treated with the compound co-treated with dorsomorphin co-treated with 4-(5-benzo(1,3)dioxol-5-yl-4-pyridin-2-yl-1H-imidazol-2-yl)benzamide] results in increased expression of EAF2 mRNA (PMID 27188386)
- [NOG protein co-treated with the compound co-treated with dorsomorphin co-treated with 4-(5-benzo(1,3)dioxol-5-yl-4-pyridin-2-yl-1H-imidazol-2-yl)benzamide] results in increased expression of EBF1 mRNA (PMID 27188386)
- [NOG protein co-treated with the compound co-treated with dorsomorphin co-treated with 4-(5-benzo(1,3)dioxol-5-yl-4-pyridin-2-yl-1H-imidazol-2-yl)benzamide] results in increased expression of EBNA1BP2 mRNA (PMID 27188386)
- [NOG protein co-treated with the compound co-treated with dorsomorphin co-treated with 4-(5-benzo(1,3)dioxol-5-yl-4-pyridin-2-yl-1H-imidazol-2-yl)benzamide] results in increased expression of ECE1 mRNA (PMID 27188386)
- [NOG protein co-treated with the compound co-treated with dorsomorphin co-treated with 4-(5-benzo(1,3)dioxol-5-yl-4-pyridin-2-yl-1H-imidazol-2-yl)benzamide] results in increased expression of ECE2 mRNA (PMID 27188386)
- [NOG protein co-treated with the compound co-treated with dorsomorphin co-treated with 4-(5-benzo(1,3)dioxol-5-yl-4-pyridin-2-yl-1H-imidazol-2-yl)benzamide] results in increased expression of ECI2 mRNA (PMID 27188386)
- [NOG protein co-treated with the compound co-treated with dorsomorphin co-treated with 4-(5-benzo(1,3)dioxol-5-yl-4-pyridin-2-yl-1H-imidazol-2-yl)benzamide] results in decreased expression of ECPAS mRNA (PMID 27188386)
- [NOG protein co-treated with the compound co-treated with dorsomorphin co-treated with 4-(5-benzo(1,3)dioxol-5-yl-4-pyridin-2-yl-1H-imidazol-2-yl)benzamide] results in increased expression of ECRG4 mRNA (PMID 27188386)
- [NOG protein co-treated with the compound co-treated with dorsomorphin co-treated with 4-(5-benzo(1,3)dioxol-5-yl-4-pyridin-2-yl-1H-imidazol-2-yl)benzamide] results in increased expression of EDA mRNA (PMID 27188386)
- [Hydralazine co-treated with the compound] results in increased expression of EDDM3A mRNA (PMID 17183730)
- [NOG protein co-treated with the compound co-treated with dorsomorphin co-treated with 4-(5-benzo(1,3)dioxol-5-yl-4-pyridin-2-yl-1H-imidazol-2-yl)benzamide] results in increased expression of EDIL3 mRNA (PMID 27188386)
- [NOG protein co-treated with the compound co-treated with dorsomorphin co-treated with 4-(5-benzo(1,3)dioxol-5-yl-4-pyridin-2-yl-1H-imidazol-2-yl)benzamide] results in increased expression of EDN3 mRNA (PMID 27188386)
- [NOG protein co-treated with the compound co-treated with dorsomorphin co-treated with 4-(5-benzo(1,3)dioxol-5-yl-4-pyridin-2-yl-1H-imidazol-2-yl)benzamide] results in increased expression of EDNRA mRNA (PMID 27188386)
- [NOG protein co-treated with the compound co-treated with dorsomorphin co-treated with 4-(5-benzo(1,3)dioxol-5-yl-4-pyridin-2-yl-1H-imidazol-2-yl)benzamide] results in increased expression of EDNRB mRNA (PMID 27188386)
- [NOG protein co-treated with the compound co-treated with dorsomorphin co-treated with 4-(5-benzo(1,3)dioxol-5-yl-4-pyridin-2-yl-1H-imidazol-2-yl)benzamide] results in increased expression of EEA1 mRNA (PMID 27188386)
- [NOG protein co-treated with the compound co-treated with dorsomorphin co-treated with 4-(5-benzo(1,3)dioxol-5-yl-4-pyridin-2-yl-1H-imidazol-2-yl)benzamide] results in increased expression of EED mRNA (PMID 27188386)
- [NOG protein co-treated with the compound co-treated with dorsomorphin co-treated with 4-(5-benzo(1,3)dioxol-5-yl-4-pyridin-2-yl-1H-imidazol-2-yl)benzamide] results in decreased expression of EEF1A1 mRNA (PMID 27188386)
- [NOG protein co-treated with the compound co-treated with dorsomorphin co-treated with 4-(5-benzo(1,3)dioxol-5-yl-4-pyridin-2-yl-1H-imidazol-2-yl)benzamide] results in increased expression of EEF1A2 mRNA (PMID 27188386)
- [NOG protein co-treated with the compound co-treated with dorsomorphin co-treated with 4-(5-benzo(1,3)dioxol-5-yl-4-pyridin-2-yl-1H-imidazol-2-yl)benzamide] results in decreased expression of EEF1AKMT2 mRNA (PMID 27188386)
- [Hydralazine co-treated with the compound] results in increased expression of EEF1D mRNA (PMID 17183730)
- [NOG protein co-treated with the compound co-treated with dorsomorphin co-treated with 4-(5-benzo(1,3)dioxol-5-yl-4-pyridin-2-yl-1H-imidazol-2-yl)benzamide] results in increased expression of EEF2K mRNA (PMID 27188386)
- [NOG protein co-treated with the compound co-treated with dorsomorphin co-treated with 4-(5-benzo(1,3)dioxol-5-yl-4-pyridin-2-yl-1H-imidazol-2-yl)benzamide] results in increased expression of EFEMP1 mRNA (PMID 27188386)
- [NOG protein co-treated with the compound co-treated with dorsomorphin co-treated with 4-(5-benzo(1,3)dioxol-5-yl-4-pyridin-2-yl-1H-imidazol-2-yl)benzamide] results in decreased expression of EFEMP2 mRNA (PMID 27188386)
- [Hydralazine co-treated with the compound] results in increased expression of EFHB mRNA (PMID 17183730)
- [Hydralazine co-treated with the compound] results in increased expression of EFHD2 mRNA (PMID 17183730)
- [NOG protein co-treated with the compound co-treated with dorsomorphin co-treated with 4-(5-benzo(1,3)dioxol-5-yl-4-pyridin-2-yl-1H-imidazol-2-yl)benzamide] results in increased expression of EFNA1 mRNA (PMID 27188386)
- [NOG protein co-treated with the compound co-treated with dorsomorphin co-treated with 4-(5-benzo(1,3)dioxol-5-yl-4-pyridin-2-yl-1H-imidazol-2-yl)benzamide] results in increased expression of EFNA3 mRNA (PMID 27188386)
- [NOG protein co-treated with the compound co-treated with dorsomorphin co-treated with 4-(5-benzo(1,3)dioxol-5-yl-4-pyridin-2-yl-1H-imidazol-2-yl)benzamide] results in decreased expression of EFNA5 mRNA (PMID 27188386)
- [NOG protein co-treated with the compound co-treated with dorsomorphin co-treated with 4-(5-benzo(1,3)dioxol-5-yl-4-pyridin-2-yl-1H-imidazol-2-yl)benzamide] results in decreased expression of EFR3B mRNA (PMID 27188386)
- [NOG protein co-treated with the compound co-treated with dorsomorphin co-treated with 4-(5-benzo(1,3)dioxol-5-yl-4-pyridin-2-yl-1H-imidazol-2-yl)benzamide] results in decreased expression of EFS mRNA (PMID 27188386)
- [NOG protein co-treated with the compound co-treated with dorsomorphin co-treated with 4-(5-benzo(1,3)dioxol-5-yl-4-pyridin-2-yl-1H-imidazol-2-yl)benzamide] results in decreased expression of EGF mRNA (PMID 27188386)
- U 0126 inhibits the reaction [the compound promotes the reaction [EGF protein results in increased activity of ELK1 protein]] (PMID 15103026)
- the compound promotes the reaction [EGF protein results in increased activity of ELK1 protein] (PMID 15103026)
- [NOG protein co-treated with the compound co-treated with dorsomorphin co-treated with 4-(5-benzo(1,3)dioxol-5-yl-4-pyridin-2-yl-1H-imidazol-2-yl)benzamide] results in increased expression of EGFLAM mRNA (PMID 27188386)
- [NOG protein co-treated with the compound co-treated with dorsomorphin co-treated with 4-(5-benzo(1,3)dioxol-5-yl-4-pyridin-2-yl-1H-imidazol-2-yl)benzamide] results in increased expression of EGFR mRNA (PMID 27188386)
- [NOG protein co-treated with the compound co-treated with dorsomorphin co-treated with 4-(5-benzo(1,3)dioxol-5-yl-4-pyridin-2-yl-1H-imidazol-2-yl)benzamide] results in decreased expression of EGLN3 mRNA (PMID 27188386)
- [NOG protein co-treated with the compound co-treated with dorsomorphin co-treated with 4-(5-benzo(1,3)dioxol-5-yl-4-pyridin-2-yl-1H-imidazol-2-yl)benzamide] results in increased expression of EHD2 mRNA (PMID 27188386)
- [NOG protein co-treated with the compound co-treated with dorsomorphin co-treated with 4-(5-benzo(1,3)dioxol-5-yl-4-pyridin-2-yl-1H-imidazol-2-yl)benzamide] results in increased expression of EHD4 mRNA (PMID 27188386)
- [Hydralazine co-treated with the compound] results in increased expression of EHMT2 mRNA (PMID 17183730)
- [NOG protein co-treated with the compound co-treated with dorsomorphin co-treated with 4-(5-benzo(1,3)dioxol-5-yl-4-pyridin-2-yl-1H-imidazol-2-yl)benzamide] results in decreased expression of EHMT2 mRNA (PMID 27188386)
- [NOG protein co-treated with the compound co-treated with dorsomorphin co-treated with 4-(5-benzo(1,3)dioxol-5-yl-4-pyridin-2-yl-1H-imidazol-2-yl)benzamide] results in decreased expression of EID2B mRNA (PMID 27188386)
- [Hydralazine co-treated with the compound] results in increased expression of EIF1AY mRNA (PMID 17183730)
- [NOG protein co-treated with the compound co-treated with dorsomorphin co-treated with 4-(5-benzo(1,3)dioxol-5-yl-4-pyridin-2-yl-1H-imidazol-2-yl)benzamide] results in increased expression of EIF2AK3 mRNA (PMID 27188386)
- [NOG protein co-treated with the compound co-treated with dorsomorphin co-treated with 4-(5-benzo(1,3)dioxol-5-yl-4-pyridin-2-yl-1H-imidazol-2-yl)benzamide] results in increased expression of EIF2S1 mRNA (PMID 27188386)
- [NOG protein co-treated with the compound co-treated with dorsomorphin co-treated with 4-(5-benzo(1,3)dioxol-5-yl-4-pyridin-2-yl-1H-imidazol-2-yl)benzamide] results in decreased expression of EIF3J-DT mRNA (PMID 27188386)
- [Hydralazine co-treated with the compound] results in increased expression of EIF3L mRNA (PMID 17183730)
- [Hydralazine co-treated with the compound] results in increased expression of EIF4B mRNA (PMID 17183730)
- [NOG protein co-treated with the compound co-treated with dorsomorphin co-treated with 4-(5-benzo(1,3)dioxol-5-yl-4-pyridin-2-yl-1H-imidazol-2-yl)benzamide] results in decreased expression of EIF4E3 mRNA (PMID 27188386)
- [NOG protein co-treated with the compound co-treated with dorsomorphin co-treated with 4-(5-benzo(1,3)dioxol-5-yl-4-pyridin-2-yl-1H-imidazol-2-yl)benzamide] results in increased expression of EIF4EBP1 mRNA (PMID 27188386)
- [Hydralazine co-treated with the compound] results in increased expression of EIF4G3 mRNA (PMID 17183730)
- [NOG protein co-treated with the compound co-treated with dorsomorphin co-treated with 4-(5-benzo(1,3)dioxol-5-yl-4-pyridin-2-yl-1H-imidazol-2-yl)benzamide] results in increased expression of EIF5A mRNA (PMID 27188386)
- [NOG protein co-treated with the compound co-treated with dorsomorphin co-treated with 4-(5-benzo(1,3)dioxol-5-yl-4-pyridin-2-yl-1H-imidazol-2-yl)benzamide] results in increased expression of ELAVL3 mRNA (PMID 27188386)
- [NOG protein co-treated with the compound co-treated with dorsomorphin co-treated with 4-(5-benzo(1,3)dioxol-5-yl-4-pyridin-2-yl-1H-imidazol-2-yl)benzamide] results in increased expression of ELF1 mRNA (PMID 27188386)
- [NOG protein co-treated with the compound co-treated with dorsomorphin co-treated with 4-(5-benzo(1,3)dioxol-5-yl-4-pyridin-2-yl-1H-imidazol-2-yl)benzamide] results in increased expression of ELF3 mRNA (PMID 27188386)
- [NOG protein co-treated with the compound co-treated with dorsomorphin co-treated with 4-(5-benzo(1,3)dioxol-5-yl-4-pyridin-2-yl-1H-imidazol-2-yl)benzamide] results in increased expression of ELF4 mRNA (PMID 27188386)
- [NOG protein co-treated with the compound co-treated with dorsomorphin co-treated with 4-(5-benzo(1,3)dioxol-5-yl-4-pyridin-2-yl-1H-imidazol-2-yl)benzamide] results in increased expression of ELF5 mRNA (PMID 27188386)
- U 0126 inhibits the reaction [the compound results in increased activity of ELK1 protein] (PMID 15103026)
- [Hydralazine co-treated with the compound] results in increased expression of ELK3 mRNA (PMID 17183730)
- [NOG protein co-treated with the compound co-treated with dorsomorphin co-treated with 4-(5-benzo(1,3)dioxol-5-yl-4-pyridin-2-yl-1H-imidazol-2-yl)benzamide] results in increased expression of ELK3 mRNA (PMID 27188386)
- [NOG protein co-treated with the compound co-treated with dorsomorphin co-treated with 4-(5-benzo(1,3)dioxol-5-yl-4-pyridin-2-yl-1H-imidazol-2-yl)benzamide] results in decreased expression of ELK4 mRNA (PMID 27188386)
- [Hydralazine co-treated with the compound] results in increased expression of ELL mRNA (PMID 17183730)
- [NOG protein co-treated with the compound co-treated with dorsomorphin co-treated with 4-(5-benzo(1,3)dioxol-5-yl-4-pyridin-2-yl-1H-imidazol-2-yl)benzamide] results in increased expression of ELL2 mRNA (PMID 27188386)
- [Hydralazine co-treated with the compound] results in decreased expression of ELL3 mRNA (PMID 17183730)
- [NOG protein co-treated with the compound co-treated with dorsomorphin co-treated with 4-(5-benzo(1,3)dioxol-5-yl-4-pyridin-2-yl-1H-imidazol-2-yl)benzamide] results in increased expression of ELMOD1 mRNA (PMID 27188386)
- [NOG protein co-treated with the compound co-treated with dorsomorphin co-treated with 4-(5-benzo(1,3)dioxol-5-yl-4-pyridin-2-yl-1H-imidazol-2-yl)benzamide] results in increased expression of ELOA mRNA (PMID 27188386)
- [Hydralazine co-treated with the compound] results in increased expression of ELOB mRNA (PMID 17183730)
- [NOG protein co-treated with the compound co-treated with dorsomorphin co-treated with 4-(5-benzo(1,3)dioxol-5-yl-4-pyridin-2-yl-1H-imidazol-2-yl)benzamide] results in increased expression of ELOVL1 mRNA (PMID 27188386)
- [Hydralazine co-treated with the compound] results in increased expression of ELOVL6 mRNA (PMID 17183730)
- NR1H3 protein affects the reaction [the compound results in increased expression of ELOVL6 mRNA] (PMID 30003287)
- [NOG protein co-treated with the compound co-treated with dorsomorphin co-treated with 4-(5-benzo(1,3)dioxol-5-yl-4-pyridin-2-yl-1H-imidazol-2-yl)benzamide] results in decreased expression of ELP4 mRNA (PMID 27188386)
- [NOG protein co-treated with the compound co-treated with dorsomorphin co-treated with 4-(5-benzo(1,3)dioxol-5-yl-4-pyridin-2-yl-1H-imidazol-2-yl)benzamide] results in increased expression of ELP6 mRNA (PMID 27188386)
- [NOG protein co-treated with the compound co-treated with dorsomorphin co-treated with 4-(5-benzo(1,3)dioxol-5-yl-4-pyridin-2-yl-1H-imidazol-2-yl)benzamide] results in increased expression of EML4 mRNA (PMID 27188386)
- [NOG protein co-treated with the compound co-treated with dorsomorphin co-treated with 4-(5-benzo(1,3)dioxol-5-yl-4-pyridin-2-yl-1H-imidazol-2-yl)benzamide] results in increased expression of EML6 mRNA (PMID 27188386)
- [NOG protein co-treated with the compound co-treated with dorsomorphin co-treated with 4-(5-benzo(1,3)dioxol-5-yl-4-pyridin-2-yl-1H-imidazol-2-yl)benzamide] results in increased expression of EMP2 mRNA (PMID 27188386)
- [Hydralazine co-treated with the compound] results in increased expression of EMP3 mRNA (PMID 17183730)
- [NOG protein co-treated with the compound co-treated with dorsomorphin co-treated with 4-(5-benzo(1,3)dioxol-5-yl-4-pyridin-2-yl-1H-imidazol-2-yl)benzamide] results in decreased expression of EMSY mRNA (PMID 27188386)
- [NOG protein co-treated with the compound co-treated with dorsomorphin co-treated with 4-(5-benzo(1,3)dioxol-5-yl-4-pyridin-2-yl-1H-imidazol-2-yl)benzamide] results in decreased expression of EMX2 mRNA (PMID 27188386)
- [NOG protein co-treated with the compound co-treated with dorsomorphin co-treated with 4-(5-benzo(1,3)dioxol-5-yl-4-pyridin-2-yl-1H-imidazol-2-yl)benzamide] results in decreased expression of EMX2OS mRNA (PMID 27188386)
- [NOG protein co-treated with the compound co-treated with dorsomorphin co-treated with 4-(5-benzo(1,3)dioxol-5-yl-4-pyridin-2-yl-1H-imidazol-2-yl)benzamide] results in decreased expression of ENAH mRNA (PMID 27188386)
- [NOG protein co-treated with the compound co-treated with dorsomorphin co-treated with 4-(5-benzo(1,3)dioxol-5-yl-4-pyridin-2-yl-1H-imidazol-2-yl)benzamide] results in increased expression of ENDOG mRNA (PMID 27188386)
- [NOG protein co-treated with the compound co-treated with dorsomorphin co-treated with 4-(5-benzo(1,3)dioxol-5-yl-4-pyridin-2-yl-1H-imidazol-2-yl)benzamide] results in increased expression of ENO1 mRNA (PMID 27188386)
- [NOG protein co-treated with the compound co-treated with dorsomorphin co-treated with 4-(5-benzo(1,3)dioxol-5-yl-4-pyridin-2-yl-1H-imidazol-2-yl)benzamide] results in decreased expression of ENO2 mRNA (PMID 27188386)
- [NOG protein co-treated with the compound co-treated with dorsomorphin co-treated with 4-(5-benzo(1,3)dioxol-5-yl-4-pyridin-2-yl-1H-imidazol-2-yl)benzamide] results in decreased expression of ENO3 mRNA (PMID 27188386)
- [NOG protein co-treated with the compound co-treated with dorsomorphin co-treated with 4-(5-benzo(1,3)dioxol-5-yl-4-pyridin-2-yl-1H-imidazol-2-yl)benzamide] results in increased expression of ENOSF1 mRNA (PMID 27188386)
- [NOG protein co-treated with the compound co-treated with dorsomorphin co-treated with 4-(5-benzo(1,3)dioxol-5-yl-4-pyridin-2-yl-1H-imidazol-2-yl)benzamide] results in increased expression of ENOX1 mRNA (PMID 27188386)
- [NOG protein co-treated with the compound co-treated with dorsomorphin co-treated with 4-(5-benzo(1,3)dioxol-5-yl-4-pyridin-2-yl-1H-imidazol-2-yl)benzamide] results in increased expression of ENPP1 mRNA (PMID 27188386)
- [NOG protein co-treated with the compound co-treated with dorsomorphin co-treated with 4-(5-benzo(1,3)dioxol-5-yl-4-pyridin-2-yl-1H-imidazol-2-yl)benzamide] results in increased expression of ENPP2 mRNA (PMID 27188386)
- [NOG protein co-treated with the compound co-treated with dorsomorphin co-treated with 4-(5-benzo(1,3)dioxol-5-yl-4-pyridin-2-yl-1H-imidazol-2-yl)benzamide] results in increased expression of ENSA mRNA (PMID 27188386)
- [NOG protein co-treated with the compound co-treated with dorsomorphin co-treated with 4-(5-benzo(1,3)dioxol-5-yl-4-pyridin-2-yl-1H-imidazol-2-yl)benzamide] results in decreased expression of ENTPD3-AS1 mRNA (PMID 27188386)
- [NOG protein co-treated with the compound co-treated with dorsomorphin co-treated with 4-(5-benzo(1,3)dioxol-5-yl-4-pyridin-2-yl-1H-imidazol-2-yl)benzamide] results in decreased expression of ENTPD4 mRNA (PMID 27188386)
- [NOG protein co-treated with the compound co-treated with dorsomorphin co-treated with 4-(5-benzo(1,3)dioxol-5-yl-4-pyridin-2-yl-1H-imidazol-2-yl)benzamide] results in increased expression of EOGT mRNA (PMID 27188386)
- [NOG protein co-treated with the compound co-treated with dorsomorphin co-treated with 4-(5-benzo(1,3)dioxol-5-yl-4-pyridin-2-yl-1H-imidazol-2-yl)benzamide] results in increased expression of EOLA1 mRNA (PMID 27188386)
- [NOG protein co-treated with the compound co-treated with dorsomorphin co-treated with 4-(5-benzo(1,3)dioxol-5-yl-4-pyridin-2-yl-1H-imidazol-2-yl)benzamide] results in decreased expression of EOLA2-DT mRNA (PMID 27188386)
- [Hydralazine co-treated with the compound] results in increased expression of EPAS1 mRNA (PMID 17183730)
- [NOG protein co-treated with the compound co-treated with dorsomorphin co-treated with 4-(5-benzo(1,3)dioxol-5-yl-4-pyridin-2-yl-1H-imidazol-2-yl)benzamide] results in increased expression of EPAS1 mRNA (PMID 27188386)
- [NOG protein co-treated with the compound co-treated with dorsomorphin co-treated with 4-(5-benzo(1,3)dioxol-5-yl-4-pyridin-2-yl-1H-imidazol-2-yl)benzamide] results in increased expression of EPB41L3 mRNA (PMID 27188386)
- [NOG protein co-treated with the compound co-treated with dorsomorphin co-treated with 4-(5-benzo(1,3)dioxol-5-yl-4-pyridin-2-yl-1H-imidazol-2-yl)benzamide] results in increased expression of EPB41L4B mRNA (PMID 27188386)
- [NOG protein co-treated with the compound co-treated with dorsomorphin co-treated with 4-(5-benzo(1,3)dioxol-5-yl-4-pyridin-2-yl-1H-imidazol-2-yl)benzamide] results in decreased expression of EPB41L5 mRNA (PMID 27188386)
- [NOG protein co-treated with the compound co-treated with dorsomorphin co-treated with 4-(5-benzo(1,3)dioxol-5-yl-4-pyridin-2-yl-1H-imidazol-2-yl)benzamide] results in increased expression of EPB41L5 mRNA (PMID 27188386)
- [Hydralazine co-treated with the compound] results in increased expression of EPC1 mRNA (PMID 17183730)
- [NOG protein co-treated with the compound co-treated with dorsomorphin co-treated with 4-(5-benzo(1,3)dioxol-5-yl-4-pyridin-2-yl-1H-imidazol-2-yl)benzamide] results in increased expression of EPCAM mRNA (PMID 27188386)
- [NOG protein co-treated with the compound co-treated with dorsomorphin co-treated with 4-(5-benzo(1,3)dioxol-5-yl-4-pyridin-2-yl-1H-imidazol-2-yl)benzamide] results in increased expression of EPDR1 mRNA (PMID 27188386)
- [NOG protein co-treated with the compound co-treated with dorsomorphin co-treated with 4-(5-benzo(1,3)dioxol-5-yl-4-pyridin-2-yl-1H-imidazol-2-yl)benzamide] results in increased expression of EPHA1 mRNA (PMID 27188386)
- [NOG protein co-treated with the compound co-treated with dorsomorphin co-treated with 4-(5-benzo(1,3)dioxol-5-yl-4-pyridin-2-yl-1H-imidazol-2-yl)benzamide] results in decreased expression of EPHA4 mRNA (PMID 27188386)
- [NOG protein co-treated with the compound co-treated with dorsomorphin co-treated with 4-(5-benzo(1,3)dioxol-5-yl-4-pyridin-2-yl-1H-imidazol-2-yl)benzamide] results in increased expression of EPHA6 mRNA (PMID 27188386)
- [NOG protein co-treated with the compound co-treated with dorsomorphin co-treated with 4-(5-benzo(1,3)dioxol-5-yl-4-pyridin-2-yl-1H-imidazol-2-yl)benzamide] results in decreased expression of EPHA7 mRNA (PMID 27188386)
- [Hydralazine co-treated with the compound] results in increased expression of EPHA8 mRNA (PMID 17183730)
- [NOG protein co-treated with the compound co-treated with dorsomorphin co-treated with 4-(5-benzo(1,3)dioxol-5-yl-4-pyridin-2-yl-1H-imidazol-2-yl)benzamide] results in increased expression of EPHB1 mRNA (PMID 27188386)
- [NOG protein co-treated with the compound co-treated with dorsomorphin co-treated with 4-(5-benzo(1,3)dioxol-5-yl-4-pyridin-2-yl-1H-imidazol-2-yl)benzamide] results in decreased expression of EPHB2 mRNA (PMID 27188386)
- [NOG protein co-treated with the compound co-treated with dorsomorphin co-treated with 4-(5-benzo(1,3)dioxol-5-yl-4-pyridin-2-yl-1H-imidazol-2-yl)benzamide] results in increased expression of EPHB3 mRNA (PMID 27188386)
- the compound affects the reaction [Colforsin affects the expression of EPHX1 mRNA] (PMID 20726872)
- [NOG protein co-treated with the compound co-treated with dorsomorphin co-treated with 4-(5-benzo(1,3)dioxol-5-yl-4-pyridin-2-yl-1H-imidazol-2-yl)benzamide] results in increased expression of EPHX3 mRNA (PMID 27188386)
- [NOG protein co-treated with the compound co-treated with dorsomorphin co-treated with 4-(5-benzo(1,3)dioxol-5-yl-4-pyridin-2-yl-1H-imidazol-2-yl)benzamide] results in decreased expression of EPM2AIP1 mRNA (PMID 27188386)
- [Hydralazine co-treated with the compound] results in increased expression of EPN2 mRNA (PMID 17183730)
- [NOG protein co-treated with the compound co-treated with dorsomorphin co-treated with 4-(5-benzo(1,3)dioxol-5-yl-4-pyridin-2-yl-1H-imidazol-2-yl)benzamide] results in increased expression of EPN3 mRNA (PMID 27188386)
- [NOG protein co-treated with the compound co-treated with dorsomorphin co-treated with 4-(5-benzo(1,3)dioxol-5-yl-4-pyridin-2-yl-1H-imidazol-2-yl)benzamide] results in increased expression of EPOP mRNA (PMID 27188386)
- [NOG protein co-treated with the compound co-treated with dorsomorphin co-treated with 4-(5-benzo(1,3)dioxol-5-yl-4-pyridin-2-yl-1H-imidazol-2-yl)benzamide] results in increased expression of EPOR mRNA (PMID 27188386)
- [Hydralazine co-treated with the compound] results in increased expression of EPRS1 mRNA (PMID 17183730)
- [NOG protein co-treated with the compound co-treated with dorsomorphin co-treated with 4-(5-benzo(1,3)dioxol-5-yl-4-pyridin-2-yl-1H-imidazol-2-yl)benzamide] results in increased expression of EPS8L2 mRNA (PMID 27188386)
- [NOG protein co-treated with the compound co-treated with dorsomorphin co-treated with 4-(5-benzo(1,3)dioxol-5-yl-4-pyridin-2-yl-1H-imidazol-2-yl)benzamide] results in increased expression of EPSTI1 mRNA (PMID 27188386)
- [NOG protein co-treated with the compound co-treated with dorsomorphin co-treated with 4-(5-benzo(1,3)dioxol-5-yl-4-pyridin-2-yl-1H-imidazol-2-yl)benzamide] affects the expression of ERAP1 mRNA (PMID 27188386)
- [NOG protein co-treated with the compound co-treated with dorsomorphin co-treated with 4-(5-benzo(1,3)dioxol-5-yl-4-pyridin-2-yl-1H-imidazol-2-yl)benzamide] results in increased expression of ERBB3 mRNA (PMID 27188386)
- [NOG protein co-treated with the compound co-treated with dorsomorphin co-treated with 4-(5-benzo(1,3)dioxol-5-yl-4-pyridin-2-yl-1H-imidazol-2-yl)benzamide] results in decreased expression of ERCC1 mRNA (PMID 27188386)
- [NOG protein co-treated with the compound co-treated with dorsomorphin co-treated with 4-(5-benzo(1,3)dioxol-5-yl-4-pyridin-2-yl-1H-imidazol-2-yl)benzamide] results in increased expression of ERCC5 mRNA (PMID 27188386)
- [NOG protein co-treated with the compound co-treated with dorsomorphin co-treated with 4-(5-benzo(1,3)dioxol-5-yl-4-pyridin-2-yl-1H-imidazol-2-yl)benzamide] results in decreased expression of ERCC6L2 mRNA (PMID 27188386)
- [NOG protein co-treated with the compound co-treated with dorsomorphin co-treated with 4-(5-benzo(1,3)dioxol-5-yl-4-pyridin-2-yl-1H-imidazol-2-yl)benzamide] results in decreased expression of ERF mRNA (PMID 27188386)
- [NOG protein co-treated with the compound co-treated with dorsomorphin co-treated with 4-(5-benzo(1,3)dioxol-5-yl-4-pyridin-2-yl-1H-imidazol-2-yl)benzamide] results in increased expression of ERG mRNA (PMID 27188386)
- [Hydralazine co-treated with the compound] results in increased expression of ERLEC1 mRNA (PMID 17183730)
- [NOG protein co-treated with the compound co-treated with dorsomorphin co-treated with 4-(5-benzo(1,3)dioxol-5-yl-4-pyridin-2-yl-1H-imidazol-2-yl)benzamide] results in decreased expression of ERLEC1P1 mRNA (PMID 27188386)
- [NOG protein co-treated with the compound co-treated with dorsomorphin co-treated with 4-(5-benzo(1,3)dioxol-5-yl-4-pyridin-2-yl-1H-imidazol-2-yl)benzamide] results in decreased expression of ERMAP mRNA (PMID 27188386)
- [NOG protein co-treated with the compound co-treated with dorsomorphin co-treated with 4-(5-benzo(1,3)dioxol-5-yl-4-pyridin-2-yl-1H-imidazol-2-yl)benzamide] results in decreased expression of ERMN mRNA (PMID 27188386)
- [NOG protein co-treated with the compound co-treated with dorsomorphin co-treated with 4-(5-benzo(1,3)dioxol-5-yl-4-pyridin-2-yl-1H-imidazol-2-yl)benzamide] results in increased expression of ERMP1 mRNA (PMID 27188386)
- [NOG protein co-treated with the compound co-treated with dorsomorphin co-treated with 4-(5-benzo(1,3)dioxol-5-yl-4-pyridin-2-yl-1H-imidazol-2-yl)benzamide] results in increased expression of ERO1A mRNA (PMID 27188386)
- [Hydralazine co-treated with the compound] results in increased expression of ERO1B mRNA (PMID 17183730)
- [NOG protein co-treated with the compound co-treated with dorsomorphin co-treated with 4-(5-benzo(1,3)dioxol-5-yl-4-pyridin-2-yl-1H-imidazol-2-yl)benzamide] results in increased expression of ERP27 mRNA (PMID 27188386)
- the compound inhibits the reaction [Colforsin results in increased expression of ERVFRD-1 mRNA] (PMID 37385477)
- [NOG protein co-treated with the compound co-treated with dorsomorphin co-treated with 4-(5-benzo(1,3)dioxol-5-yl-4-pyridin-2-yl-1H-imidazol-2-yl)benzamide] results in increased expression of ERVH48-1 mRNA (PMID 27188386)
- [NOG protein co-treated with the compound co-treated with dorsomorphin co-treated with 4-(5-benzo(1,3)dioxol-5-yl-4-pyridin-2-yl-1H-imidazol-2-yl)benzamide] results in increased expression of ERVMER34-1 mRNA (PMID 27188386)
- [NOG protein co-treated with the compound co-treated with dorsomorphin co-treated with 4-(5-benzo(1,3)dioxol-5-yl-4-pyridin-2-yl-1H-imidazol-2-yl)benzamide] results in increased expression of ERVMER61-1 mRNA (PMID 27188386)
- [NOG protein co-treated with the compound co-treated with dorsomorphin co-treated with 4-(5-benzo(1,3)dioxol-5-yl-4-pyridin-2-yl-1H-imidazol-2-yl)benzamide] results in increased expression of ERVW-1 mRNA (PMID 27188386)
- the compound inhibits the reaction [Colforsin results in increased expression of ERVW-1 mRNA] (PMID 37385477)
- the compound metabolite promotes the reaction [Estradiol results in increased activity of ESR1 protein] (PMID 23892311)
- the compound promotes the reaction [Estradiol results in increased activity of ESR1 protein] (PMID 23892311)
- the compound metabolite promotes the reaction [Estradiol results in increased activity of ESR2 protein] (PMID 23892311)
- the compound promotes the reaction [Estradiol results in increased activity of ESR2 protein] (PMID 15103026, 23892311)
- [NOG protein co-treated with the compound co-treated with dorsomorphin co-treated with 4-(5-benzo(1,3)dioxol-5-yl-4-pyridin-2-yl-1H-imidazol-2-yl)benzamide] results in increased expression of ESRP1 mRNA (PMID 27188386)
- [NOG protein co-treated with the compound co-treated with dorsomorphin co-treated with 4-(5-benzo(1,3)dioxol-5-yl-4-pyridin-2-yl-1H-imidazol-2-yl)benzamide] results in increased expression of ESRP2 mRNA (PMID 27188386)
- [NOG protein co-treated with the compound co-treated with dorsomorphin co-treated with 4-(5-benzo(1,3)dioxol-5-yl-4-pyridin-2-yl-1H-imidazol-2-yl)benzamide] results in increased expression of ESRRG mRNA (PMID 27188386)
- [NOG protein co-treated with the compound co-treated with dorsomorphin co-treated with 4-(5-benzo(1,3)dioxol-5-yl-4-pyridin-2-yl-1H-imidazol-2-yl)benzamide] results in increased expression of ESYT2 mRNA (PMID 27188386)

Compound: Valproic Acid (MeSH D014635)
